Organism: Homo sapiens
Source: miRTarBase
Content: experimentally tested microRNA to target interactions; genes are those of the organism named

Repressed targets with strong evidence (1):
- TERT (telomerase reverse transcriptase): Immunohistochemistry, Luciferase reporter assay, Microarray, qRT-PCR, Western blot (site CCAUCCAGGUGGAGACCCUGAGC, CCAUCCAGGUGGAGAATACAGGC); PMID 24481448

Weak evidence from HITS-CLIP, PMID 19536157 (7):
- ASCL2 (achaete-scute family bHLH transcription factor 2)
- PDE4C (phosphodiesterase 4C)
- SPRED3 (sprouty related EVH1 domain containing 3)
- SUSD2 (sushi domain containing 2)
- SV2B (synaptic vesicle glycoprotein 2B)
- THBS2 (thrombospondin 2)
- TMPRSS6 (transmembrane serine protease 6)

Weak evidence from HITS-CLIP, PMID 23313552 (6):
- PTBP1 (polypyrimidine tract binding protein 1)
- MLLT1 (MLLT1 super elongation complex subunit)
- SMC1A (structural maintenance of chromosomes 1A)
- CAPZB (capping actin protein of muscle Z-line subunit beta)
- CREB3L2 (cAMP responsive element binding protein 3 like 2)
- ANGEL1 (angel homolog 1)

Weak evidence from HITS-CLIP, PMID 23824327 (25):
AKIRIN1, ANAPC7, DNAJC22, DPY19L1, FBXO2, GLRX2, GPHA2, HTR1F, KLF2, LINC00598, MAP7, MUTYH, NNT, PCSK7, PHETA2, PTDSS2, RBM12B, SACK1F, SMARCE1, SNIP1, TMEM216, YTHDC1, ZNF442, ZNF799, ZNF829

Weak evidence from PAR-CLIP, HITS-CLIP, PMID 21572407 (1):
VAV3

Weak evidence from PAR-CLIP, PMID 20371350 (1):
ERGIC2

Weak evidence from PAR-CLIP, PMID 21572407 (4):
- GIGYF1 (GRB10 interacting GYF protein 1)
- HDDC2 (HD domain containing 2)
- CAMSAP2 (calmodulin regulated spectrin associated protein family member 2)
- TENT4A (terminal nucleotidyltransferase 4A)

Weak evidence from PAR-CLIP, PMID 22012620 (5):
- TSLP (thymic stromal lymphopoietin)
- PSAPL1 (prosaposin like 1)
- RAB15 (RAB15, member RAS oncogene family)
- GNL1 (G protein nucleolar 1)
- GABRA5 (gamma-aminobutyric acid type A receptor subunit alpha5)

Weak evidence from PAR-CLIP, PMID 22100165 (1):
- RPS15A (ribosomal protein S15a)

Weak evidence from PAR-CLIP, PMID 22291592 (1):
- ATG7 (autophagy related 7)

Weak evidence from PAR-CLIP, PMID 23446348 (3):
DYNLL2, FBXO17, PSD3

Weak evidence from PAR-CLIP, PMID 23592263 (26):
TMEM91, MAP3K9, GBA2, POFUT1, BTG2, KLF13, ZNF3, PTP4A2, NLRP6, GPR75, TMBIM4, SEH1L, ARID1A, PPP1R15B, ZNF85, TGOLN2, CALR, DDN, FAM217B, MARCKSL1, GRINA, PALM2AKAP2, KLHL12, PCSK2, DNAJB9,
ATXN7L3B

Weak evidence from PAR-CLIP, PMID 24398324 (1):
CASTOR2

Weak evidence from PAR-CLIP, PMID 26701625 (9):
- CALM3 (calmodulin 3)
- CASKIN2 (CASK interacting protein 2)
- EEF2 (eukaryotic translation elongation factor 2)
- GNA12 (G protein subunit alpha 12)
- MED16 (mediator complex subunit 16)
- MSX1 (msh homeobox 1)
- NCOR2 (nuclear receptor corepressor 2)
- PLEC (plectin)
- ZNF516 (zinc finger protein 516)

Weak evidence from PAR-CLIP, PMID 27292025 (4):
- BCL2L11 (BCL2 like 11)
- EIF5AL1 (eukaryotic translation initiation factor 5A like 1)
- ISY1 (ISY1 spliceosome associated protein)
- KCTD15 (potassium channel tetramerization domain containing 15)

microRNA: hsa-miR-1266-5p
